Regulon: Fur regulon
Species: Shewanella loihica PV-4
Database: RegPrecise 3
Biological process: Iron homeostasis
Effector: Iron ion, (Fe2+)
Regulator family: FUR
Regulator locus tag: Shew_1661
Regulog: Fur - Shewanellaceae
Regulator type: Transcription factor
Regulation mode: repressor (activator)
Size: 34 genes in 21 operons
Method: comparative genomics reconstruction; positions are relative to the first gene's start codon

Regulated operons:
Operon Shew_1936
  Site: TAATGATAACTATTATCATTA at -31 (score 6)
  Shew_1936: Two component transcriptional regulator, Winged helix family
Operon Sden_3064
  Site: AAATGATAACCATTCCCATTT at -136 (score 5.9)
  Sden_3064 (Shew_3097): TonB-dependent receptor
Operon piuB
  Site: GAATGAAATTAATTCTCATTA at -108 (score 5.6)
  piuB (Shew_1181): Uncharacterized iron-regulated membrane protein, PiuB
Operon Shew_3658
  Site: AAATGCAACCAATTCTCATTT at -83 (score 5.3)
  Shew_3658: Hypothetical outer membrane protein
Operon bfr2-bfr1
  Site: GAATGAGAACGATTTTCTTTG at -115 (score 4.8)
  bfr2 (Shew_2873): Bacterioferritin subunit 2
  bfr1 (Shew_2872): Bacterioferritin subunit 1
Operon Sfri_4035-Shew_3121-COG3182
  Site: TAATGATAATAGTTTGCATTA at -84 (score 5.7)
  Sfri_4035 (Shew_3120): Conserved hypothetical signal peptide protein, possibly porin
  Shew_3121: FMN-binding domain-containing protein
  COG3182 (Shew_3122): PepSY-associated TM helix domain-containing protein
Operon Shew_3841
  Site: AAATAAAAACAATTCTCATTT at -69 (score 6)
  Shew_3841: TonB-dependent siderophore receptor
Operon Shew_2300
  Site: TGTTGAGAATCATTCTCACTA at -55 (score 5.3)
  Shew_2300: Hypothetical inner membrane protein
Operon Shew_3815
  Site: AAATGATAATAATTATCATTT at -46 (score 6.5)
  Shew_3815: Conserved hypothetical inner membrane protein
Operon ftn
  Site: TAACGATAATTATTTGCATTT at -381 (score 5.4)
  ftn (Shew_0042): Ferritin, Ftn
Operon Sfri_0810-Sfri_0811-Sfri_0812
  Site: TAATGCAAATTATTCTCATTT at -77 (score 6)
  Sfri_0810 (Shew_0675): Hypothetical protein
  Sfri_0811 (Shew_0676): Imelysin peptidase family lipoprotein
  Sfri_0812 (Shew_0677): Protein of unknown function DUF1111
Operon feoA-feoB
  Sites: CAATGAAAATGGTTCTCATTT at -192 (score 5.8); AATTGAAAATTATTATCGTTT at -123 (score 5.7)
  feoA (Shew_2518): Ferrous iron transport protein A
  feoB (Shew_2517): Ferrous iron transport protein B
Operon fbpA-fbpB-fbpC
  Site: AATTGATAATTATTATCATTA at -41 (score 6.1)
  fbpA (Shew_0861): ABC iron(III) transporter, periplasmic ligand-binding subunit, FbpA
  fbpB (Shew_0862): ABC iron(III) transporter, inner membrane subunit, FbpB
  fbpC (Shew_0863): ABC iron(III) transporter, ATPase subunit, FbpC
Operon bfd
  Site: CAGTGAGAATCGTTTTCATTT at -57 (score 5.4)
  bfd (Shew_0552): Bacterioferritin-associated ferredoxin
Operon mtrD-mtrE-mtrF-omcA
  Sites: AAACGATAATAATTTTCAATT at -291 (score 5.7); AAATGAGAACCATTTTCATTG at -222 (score 5.8)
  mtrD (Shew_2519): Periplasmic decaheme cytochrome c, MtrD
  mtrE (Shew_2520): Outer membrane protein, MtrE
  mtrF (Shew_2521): Surface localized decaheme cytochrome c lipoprotein, MtrF
  omcA (Shew_2522): Surface localized decaheme cytochrome c lipoprotein, OmcA
Operon SO4423.1
  Site: ATATGATAATCTATATCATTC at -72 (score 4.9)
  SO4423.1 (Shew_1688): TonB-dependent ferric achromobactin receptor
Operon Shew_1240-Shew_1239-Shew_1238
  Site: GAATGAGAACCTATCTCAACA at -63 (score 4.5)
  Shew_1240: Conserved hypothetical protein
  Shew_1239: Iron-regulated membrane protein
  Shew_1238: Conserved hypothetical inner membrane protein
Operon Shew_2690
  Site: TATTGATAATCGTTATCATTT at -51 (score 6)
  Shew_2690: TonB-dependent receptor
Operon Shew_3097
  Site: AAATGATAACCATTCCCATTT at -136 (score 5.9)
  Shew_3097: TonB-dependent siderophore receptor
Operon piuB
  Site: GAATGAAATTAATTCTCATTA at -108 (score 5.6)
  piuB (Shew_1181): Iron-uptake factor PiuB
Operon Shew_1146
  Site: AAATGATAATGATTATCAATT at -43 (score 6.3)
  Shew_1146: Hypothetical inner membrane protein
